CTP biosynthesis via salvage pathway in Aeromonas salmonicida (strain A449)

Class: Pyrimidine metabolism

Sub-pathway: CTP from cytidine
Step 1 of 3: Uridine kinase, gene udk (ASA_2068), UniProt A4SML3, EC 2.7.1.48
  uridine + ATP = UMP + ADP + H(+) [RHEA:16825]
  cytidine + ATP = CMP + ADP + H(+) [RHEA:24674]
  Location: Cytoplasm
  Evidence for the pathway: by sequence model
